Metabolic connections during apoptotic cell engulfment
Metabolic connections during apoptotic cell engulfment. Claudia Z. Han, et al. Cell. ;147(7):1442-1445. PMC3254670, F1

Engulfment of apoptotic cells activates several pathways that may affect phagocyte metabolism and promote continued corpse uptake. First, apoptotic cell engulfment leads to phagocyte PPAR and LXR activation, with their ligands possibly derived from ingested cargo. PPARs and LXR subsequently increase transcription of phagocytic receptors (e.g. Mer and CD36) and opsonins, (e.g. C1qb and MFG-E8) (, ). In a second pathway, tickling of engulfment receptors by phosphatidylserine exposed on the apoptotic cell leads to increased Abca1 expression and cholesterol efflux, via PPAR and LXR activity. Lastly, phagocytes increase Ucp2 expression in the mitochondria following engulfment of apoptotic cells, leading to decreased mitochondrial membrane potential; the decrease in mitochondrial membrane potential in turn helps to promote continued apoptotic cell uptake. Phagocytic receptor Tim-4 may participate in crosstalk with the mitochondrial uncoupling proteins. Phagosome containing apoptotic cell may also be decorated with the LC-3, a marker of macroautophagy that has been shown to facilitate phagosome maturation and degradation.

Possible Homo sapiens genes, matched automatically to the figure's text: UCP2, MERTK, CD36, AXL, ABCA1, C1QB, MFGE8
